Caption: Schematic representation of the spliceosome cycle in yeast showing ordered interactions of snRNAs and NTC, and recycling of Prp24 and Lsm complex. Thick arrows represent the discard pathway in the absence of NTC that might lead to discard of U6. Ø indicates blockage of the pathway.
Paper: Functional links between the Prp19-associated complex, U4/U6 biogenesis, and spliceosome recycling. Chun-Hong Chen, et al. RNA. 2006 May;12(5):765-774. PMC1440898, F9
Pathway figure: Schematic representation of the spliceosome cycle in yeast showing ordered interactions of snRNAs and NTC, and recycling of Prp24 and Lsm complex
